GAS1RR (Homo sapiens): relations recorded in Comparative Toxicogenomics Database

GAS1RR is affected by Arsenic Trioxide [PMID 26705709]; aflatoxin B1 [PMID 30157460]; entinostat [PMID 27188386].